MNXR195000: undecaprenyl phosphate N,N'-diacetylbacillosamine 1-phosphate transferase

Reaction: UMP + Undecaprenyl pyrophosphate 6-hydroxybacillosamine = UDP-6-hydroxybacillosamine + all-trans-undecaprenyl phosphate
Not balanced or not checked.
Compounds:
- UMP (MNXM1104823; chebi:57865), C9H11N2O9P, charge -2, SMILES O=C1C=CN([C@@H]2O[C@H](COP(=O)([O-])[O-])[C@@H](O)[C@H]2O)C(=O)N1
- Undecaprenyl pyrophosphate 6-hydroxybacillosamine (MNXM1137334; sabiorkM:31712)
- UDP-6-hydroxybacillosamine (MNXM1137335; sabiorkM:31713)
- all-trans-undecaprenyl phosphate (MNXM1371451; chebi:57654), C55H89O4P, charge -2, SMILES CC(C)=CCC/C(C)=C/CC/C(C)=C/CC/C(C)=C/CC/C(C)=C/CC/C(C)=C/CC/C(C)=C/CC/C(C)=C/CC/C(C)=C/CC/C(C)=C/CC/C(C)=C/COP(=O)([O-])[O-]
EC numbers: 2.7.8.36 (undecaprenyl phosphate N,N'-diacetylbacillosamine 1-phosphate transferase)

The same reaction in each source database:
- SABIO-RK 15577: Undecaprenyl phosphate + UDP-6-hydroxybacillosamine = UMP + Undecaprenyl pyrophosphate 6-hydroxybacillosamine
